Pathway figure: Analysis of metabolic pathways of active substances before and after fermentation of rice wine
Paper: Major Active Metabolite Characteristics of Dendrobium officinale Rice Wine Fermented by Saccharomyces cerevisiae and Wickerhamomyces anomalus Cofermentation. Li Yao, et al. Foods. 2023 Jun;12(12). PMC10297114, F8

Caption: Analysis of metabolic pathways of active substances before and after fermentation of rice wine. An upward arrow indicates the upward adjustment of content, and a downward arrow indicates the downward adjustment of content. Yellow boxes are for upregulated substances, green boxes are for downregulated substances
